PKA (PRKA) (Protein kinase, cAMP-dependent)
Signalling relations curated in SPIKE. Organism: Homo sapiens.
Four different regulatory subunits and three catalytic subunits have been identified in humans.

- Complex with members: PKA regulatory subunit [cytosol], PKA catalytic subunit [cytosol]
- Upstream: cAMP activates (+) PKA (PRKA) by transcription regulation, acting on PRKACA [Wyatt 2003, PMID 12937157]
- Upstream: MAPK14 inhibits (-) PKA (PRKA) by phosphorylation, acting on PRKACA [Hildesheim 2005, PMID 15649893]
- Downstream: PKA (PRKA) activates (+) NOLC1 by phosphorylation [Chiu 2002, PMID 12167624]
- Downstream: PKA (PRKA) activates (+) LRP6 by phosphorylation [Wan 2008, PMID 18981475] [Niehrs 2010, PMID 20229235]
- Downstream: PKA (PRKA) inhibits (-) BAD by phosphorylation [Virdee 2000, PMID 10996800]
- Downstream: PKA (PRKA) activates (+) RELA by phosphorylation [Zhong 1998, PMID 9660950]
- Downstream: PKA (PRKA) inhibits (-) APC by phosphorylation [Hildesheim 2005, PMID 15649893]
- Downstream: PKA (PRKA) inhibits (-) MLXIPL by dephosphorylation [Sakiyama 2008, PMID 18606808]
- Downstream: PKA (PRKA) inhibits (-) FRAT1 by phosphorylation [Hagen 2006, PMID 16982607]
- Interacts with: DACTs [PMID 21718540]